torosachrysone 7,10'-coupling peroxygenase
KEGG ortholog K28376
Symbol: UPO1
EC: 1.11.2.7

Functional classification:
KEGG Orthology (KO) > Not Included in Pathway or Brite > Unclassified: metabolism > Enzymes with EC numbers
Enzymes > 1. Oxidoreductases > 1.11  Acting on a peroxide as acceptor > 1.11.2  Peroxygenases > 1.11.2.7  torosachrysone 7,10'-coupling peroxygenase

References:
Platz L et al. Regioselective Oxidative Phenol Coupling by a Mushroom Unspecific Peroxygenase. Angew Chem Int Ed Engl 63:e202407425 (2024) PMID:38963262
